Caption: Crosstalk between environmental signals, ferroptosis, and healing. This integrated flowchart compares the protective and injurious axes shaping the colitic mucosa. The Protective Axis (Left) shows how microbiota eubiosis and beneficial metabolites like butyrate activate the Nrf2/GPX4 pathway to maintain mucosal barrier integrity and promote M2 macrophage-mediated healing. The Injurious Axis (Right) illustrates how diet-associated dysbiosis, harmful metabolites, and iron loading fuel epithelial and macrophage ferroptosis, leading to barrier failure, persistent colitis, and tissue injury. AIEC, Adherent-invasive Escherichia coli; DCA, Deoxycholic acid; IEC, Intestinal epithelial cell; PUFAs, Polyunsaturated fatty acids; ROS, Reactive oxygen species; SCFAs, Short-chain fatty acids
Paper: Mechanistic Networks, Cellular Specificity, and Therapeutic Opportunities of Ferroptosis in Ulcerative Colitis. Jia-Le Yi, et al. Pharmaceuticals (Basel). 2026 Jun;19(6). PMC13305161, F4
Pathway figure: Crosstalk between environmental signals, ferroptosis, and healing
